Trans-synaptic complex NRXN1B-CBLN1-GRID2 regulates synaptogenesis. (Human)
Organism: Homo sapiens
Type: Gene Ontology causal activity model
Gene products: CBLN1, GRID2, NRXN1

Steps, upstream to downstream:
1. signaling receptor regulator activity, enabled by trans-synaptic protein complex (made of CBLN1, GRID2, NRXN1) [PMID 27418511]
   input: AMPA glutamate receptor complex [PMID 27418511]
   occurs in: synapse [PMID 27418511]
   part of: trans-synaptic signaling by trans-synaptic complex, modulating synaptic transmission [PMID 27418511]
   indirectly positively regulates (+) step 2 (AMPA glutamate receptor complex AMPA glutamate receptor activity)
2. AMPA glutamate receptor activity, enabled by AMPA glutamate receptor complex [PMID 27418511]
   occurs in: postsynaptic membrane [PMID 27418511]
   part of: AMPA selective glutamate receptor signaling pathway (part of synapse assembly) [PMID 27418511]